BTBD2 (BTB (POZ) domain containing 2)
Signalling relations curated in SPIKE. Organism: Homo sapiens.

- Interacts with: TLE1 (IP) [PMID 16169070]; UBR1 (IP) [PMID 16169070]; BRD7 (IP) [PMID 16169070]; TP53 (IP) [PMID 16169070, 16713569]; GAPDH (IP) [PMID 16169070, 16713569]; GBP2 (IP) [PMID 16169070]; GDF9 (IP) [PMID 16169070]; BTBD1 (Y2H) [PMID 17145710]; ERG28 (IP) [PMID 16169070]; TRIM5 (Y2H) [PMID 17145710]; GBP7 (Y2H) [PMID 16169070]; PTN (IP) [PMID 16169070, 16713569]; IGSF21 (Y2H) [PMID 16169070, 17145710]; EEF1A1 (IP) [PMID 16169070]; COPS6 (IP) [PMID 16169070]; CRMP1 (IP) [PMID 16169070]; CCR5 (Y2H) [PMID 17145710]; SMAD2 (Y2H) [PMID 15231748]; UNC119 (IP) [PMID 16169070]; CCDC90B (Y2H) [PMID 16169070]; ZNF512B (Y2H) [PMID 15231748]; SETDB1 (IP) [PMID 16169070]